Kinetic measurements of one enzymatic reaction
Aeromonas hydrophila: beta-lactamase (EC 3.5.2.6), cphA (P26918). Source: Kinetic analysis of extension of substrate specificity with Xanthomonas maltophilia, Aeromonas hydrophila, and Bacillus cereus metallo-beta-lactamases (PMID 7695305).
  - forward direction; rate law Michaelis-Menten; recombinant; pH 6.5, 30 °C; Km(Asparenomycin A) 0.00017 ± 5e-06 M, kcat/Km(Asparenomycin A) 2.8e+06 M^-1 s^-1, kcat 475 s^-1
Bacillus cereus: beta-lactamase (EC 3.5.2.6).
  - forward direction; rate law Michaelis-Menten; recombinant; pH 6.5, 30 °C; kcat 100 s^-1, kcat/Km(Asparenomycin A) 5e+06 M^-1 s^-1, Km(Asparenomycin A) 2e-05 ± 1e-06 M
Stenotrophomonas maltophilia: beta-lactamase (EC 3.5.2.6).
  - forward direction; rate law Michaelis-Menten; pH 6.5, 30 °C; concentration(Nitrocefin) 0.0002 M, kcat 14 s^-1, Km(Asparenomycin A) 2e-06 ± 1e-07 M, kcat/Km(Asparenomycin A) 7e+06 M^-1 s^-1

Reaction: H2O + Asparenomycin A <-> Substituted beta-amino acid (SABIO-RK)